magainin
KEGG ortholog K23161
Symbol: MAGAININ

Functional classification
  KEGG Orthology (KO) > Not Included in Pathway or Brite > Unclassified: signaling and cellular processes > Transport

Cross-references
  TC: 1.C.16.1.1

References
  Terry AS et al. The cDNA sequence coding for prepro-PGS (prepro-magainins) and aspects of the processing of this prepro-polypeptide. J Biol Chem 263:5745-51 (1988) PMID:2833514
